MLX: pathway-derived functional interactions
Reactome functional interaction network. Organism: Homo sapiens.

MLX acts on [catalysis, same complex, shared input] MLXIPL.
MLX is acted on by [expression control] USF1, ZBTB33.